Serotonin receptor expression and signaling pathways
Emerging Roles for Serotonin in Regulating Metabolism: New Implications for an Ancient Molecule. Julian M Yabut, et al. Endocr Rev. 2019 Aug;40(4):1092-1107. PMC6624793, Figure 3

Serotonin receptor expression and signaling pathways. The seven distinct serotonin receptors (HTRx) families have unique tissue-specific distributions and can be grouped into four distinct downstream signaling pathways. The HTR2pathway employs the G-protein αq/11 subunit (Gq/G11), which induces phospholipase C (PLC), leading to the upregulation of inositol triphosphate (IP3), calcium, and diacylglycerol (DAG), which activates protein kinase C (PKC). HTR1/HTR5 use the G-protein αi subunit (Gi/Go) that inhibits adenylate cyclase (AC), thereby reducing the production of cAMP from ATP. HTR4/HTR6/HTR7 use the G-protein αs subunit (Gs) that activates AC, which increases cAMP and induces the phosphorylation of protein kinase A (PKA). HTR3 is a serotonin-gated ion channel that increases intracellular concentrations of cations, which can cause cell depolarization.
